Kinetic measurements of one enzymatic reaction
Pseudomonas chlororaphis: aliphatic aldoxime dehydratase (EC 4.99.1.5), oxdA (Q7WSJ4). Source: Novel aldoxime dehydratase involved in carbon-nitrogen triple bond synthesis of Pseudomonas chlororaphis B23. Sequencing, gene expression, purification, and characterization (PMID 12773527).
  - forward direction; recombinant; pH 7, 30 °C; kcat 0.09 s^-1, kcat/Km(n-Butyraldoxime) 366.7 M^-1 s^-1, Km(n-Butyraldoxime) 0.00025 M, concentration(unknown compound) 0.0025 mg/ml, concentration(n-Butyraldoxime) 0 to 0.005 M, Vmax 0.003283 mol s^-1 g^-1
Rhodococcus globerulus: Ammonia-lyases (EC 4.3.1), oxd (Q76EV4). Source: A gene cluster responsible for alkylaldoxime metabolism coexisting with nitrile hydratase and amidase in Rhodococcus globerulus A-4 (PMID 14556637).
  - forward direction; recombinant; pH 7, 30 °C; Km(n-Butyraldoxime) 0.00173 M, concentration(n-Butyraldoxime) 0.005 M, Vmax/Km(n-Butyraldoxime) 0.006633 katal M^-1 g^-1, Vmax 1.148e-05 katal g^-1

Reaction: n-Butyraldoxime <-> H2O + n-Butyronitrile (SABIO-RK)